Deoxyguanosine kinase (Deoxyguanosine kinase, mitochondrial, DGUOK, UniProt Q16854)

Organism: Homo sapiens
EC: 2.7.1.113
Copies in the complex: 2

Function:
Required for the phosphorylation of several deoxyribonucleosides and certain nucleoside analogs widely employed as antiviral and chemotherapeutic agents.

Reactions catalysed:
Adenosine triphosphate + Deoxyguanosine <=> Adenosine diphosphate + 2'-Deoxyguanosine 5'-monophosphate